RHEA:49104: Mg-13(1)-hydroxyprotoporphyrin 13-monomethyl ester + S-adenosyl-L-methionine = Mg-13(1)-oxoprotoporphyrin 13-monomethyl ester + 5'-deoxyadenosine + L-methionine + H(+)

Participants:
- Mg-13(1)-hydroxyprotoporphyrin 13-monomethyl ester [magnesium 131-hydroxyprotoporphyrin 13-monomethyl ester(1−)]: CHEBI:60489; formula C35H33MgN4O5, charge -1; SMILES C=CC1=C(C)C2=[N+]3C1=Cc1c(C)c(C(O)CC(=O)OC)c4n1[Mg-2]31n3c(c(C)c(C=C)c3=C2)=CC2=[N+]1C(=C4)C(CCC(=O)[O-])=C2C
- S-adenosyl-L-methionine [S-adenosyl-L-methionine zwitterion]: CHEBI:59789; formula C15H23N6O5S, charge 1; SMILES C[S+](CC[C@H]([NH3+])C(=O)[O-])C[C@H]1O[C@@H](n2cnc3c(N)ncnc32)[C@H](O)[C@@H]1O
- Mg-13(1)-oxoprotoporphyrin 13-monomethyl ester [magnesium 131-oxoprotoporphyrin 13-monomethyl ester(1−)]: CHEBI:60490; formula C35H31MgN4O5, charge -1; SMILES C=CC1=C(C)C2=[N+]3C1=Cc1c(C)c(C(=O)CC(=O)OC)c4n1[Mg-2]31n3c(c(C)c(C=C)c3=C2)=CC2=[N+]1C(=C4)C(CCC(=O)[O-])=C2C
- 5'-deoxyadenosine: CHEBI:17319; formula C10H13N5O3, charge 0; SMILES C[C@H]1O[C@@H](n2cnc3c(N)ncnc32)[C@H](O)[C@@H]1O
- L-methionine [L-methionine zwitterion]: CHEBI:57844; formula C5H11NO2S, charge 0; SMILES CSCC[C@H]([NH3+])C(=O)[O-]
- H(+) [hydron]: CHEBI:15378; formula H, charge 1; SMILES [H+]
Reaction SMILES (left to right): C=CC1=C(C)/C2=C/C3=[N+]4C(=CC5=C(C(O)CC(=O)OC)C(C)=C6/C=C7/C(C=C)=C(C)C8=[N+]7[Mg-2]4(N56)N2/C1=C\8)C(CCC(=O)[O-])=C3C.C[S+](CC[C@H]([NH3+])C(=O)[O-])C[C@H]1O[C@@H](N2C=NC3=C2N=CN=C3N)[C@H](O)[C@@H]1O>>C=CC1=C(C)/C2=C/C3=[N+]4C(=CC5=C(C(=O)CC(=O)OC)C(C)=C6/C=C7/C(C=C)=C(C)C8=[N+]7[Mg-2]4(N56)N2/C1=C\8)C(CCC(=O)[O-])=C3C.C[C@H]1O[C@@H](N2C=NC3=C(N)N=CN=C32)[C@H](O)[C@@H]1O.CSCC[C@H]([NH3+])C(=O)[O-].[H+]
Status: approved, chemically balanced.
Cross-references: MetaCyc RXN-8798; KEGG R06269
Comment: RHEA:49104 part of RHEA:49096

Literature: PMID:14617630, PMID:19297239, PMID:10841582, PMID:2203738
